CSNK2A2 (Homo sapiens): relations recorded in Comparative Toxicogenomics Database
Pathway Commons computed the links between genes from records about chemicals. Many just mean that two genes share a chemical or a treatment in the cited papers.

CSNK2A2 has its expression controlled by NOG [PMID 27188386].
CSNK2A2 is affected by (-)-epigallocatechin 3-gallate [PMID 22079256]; 2,2',4,4'-Tetrabromodiphenyl ether [PMID 31675489]; 2,3,7,8-tetrachlorodibenzodioxine [PMID 26238291]; 2,4-dibromophenyl 2,4,6-tribromophenyl ether [PMID 31675489]; 2-methylcholine [PMID 21179406]; 3,3',5,5'-tetrabromobisphenol A [PMID 31675489]; 5-aza-2'-deoxycytidine [PMID 19027835, 27915011]; Copper [PMID 30911355]; Delta(9)-tetrahydrocannabinol [PMID 29691375]; Lactic Acid [PMID 30851411]; N-methyl-4-phenylpyridinium; Resveratrol [PMID 19371625]; U0126 [PMID 12710931]; Vanadium [PMID 19000753]; all-trans-retinoic acid [PMID 33167477]; aristolochic acid A [PMID 33212167]; atrazine [PMID 22378314]; bisphenol A [PMID 30903817, 31675489, 37567409]; cadmium dichloride [PMID 25851441]; carbamazepine [PMID 24752500]; chelator [PMID 30911355]; cisplatin [PMID 21858171]; cobalt dichloride [PMID 19320972, 19376846]; coumestrol [PMID 19167446]; cyclosporin A [PMID 25562108].
CSNK2A2 is affected by diazinon [PMID 22964155]; diclofenac [PMID 24752500]; dorsomorphin [PMID 27188386]; doxorubicin [PMID 16243910, 29803840]; ethyl methanesulfonate [PMID 23649840]; ivermectin [PMID 32959892]; lead(0) [PMID 19921347]; methyl methanesulfonate [PMID 23649840]; ozone [PMID 35430440]; paraquat [PMID 26649146]; piroxicam [PMID 21858171]; potassium chromate [PMID 22079256]; quercetin [PMID 21632981]; quercitrin [PMID 25193878]; rotenone [PMID 32368861]; sodium arsenite [PMID 18572023, 33939924]; sulindac [PMID 11906190]; sunitinib [PMID 31533062]; thapsigargin [PMID 22378314]; trichostatin A [PMID 26272509, 27188386]; tunicamycin [PMID 22378314]; urethane [PMID 28818685]; valproic acid [PMID 25979313, 29154799].
CSNK2A2 is in a complex with CAPRIN1; CSNK2A1 [PMID 7768894, 11239457, 11574463, 12396231, 12591939, 14681455]; CSNK2B [PMID 7768894, 11239457, 11574463, 12396231, 12591939, 14681455].